L-methionine biosynthesis via de novo pathway in Klebsiella variicola (strain 342) (Klebsiella pneumoniae)

Class: Amino-acid biosynthesis

Sub-pathway: L-methionine from L-homocysteine (MetE route)
Step 1 of 1: 5-methyltetrahydropteroyltriglutamate--homocysteine methyltransferase, gene metE (KPK_5354), UniProt B5XYJ1, EC 2.1.1.14
  5-methyltetrahydropteroyltri-L-glutamate + L-homocysteine = tetrahydropteroyltri-L-glutamate + L-methionine [RHEA:21196]
  Cofactors: Zn(2+)
  Evidence for the pathway: by sequence model

Sub-pathway: O-succinyl-L-homoserine from L-homoserine
Step 1 of 1: Homoserine O-succinyltransferase, gene metAS (KPK_5280), UniProt B5XYD0, EC 2.3.1.46
  L-homoserine + succinyl-CoA = O-succinyl-L-homoserine + CoA [RHEA:22008]
  Location: Cytoplasm
  Function: Transfers a succinyl group from succinyl-CoA to L-homoserine, forming succinyl-L-homoserine.
  Evidence for the pathway: by sequence model
